# Periplasmic nitrate reductase (napA, PA1174)

Organism: Pseudomonas aeruginosa PAO1
Location: Periplasm
General function: Involved in oxidoreductase activity
Specific function: Catalytic subunit of the periplasmic nitrate reductase (NAP). Only expressed at high levels during aerobic growth. NapAB complex receives electrons from the membrane-anchored tetraheme protein napC, thus allowing electron flow between membrane and periplasm. Essential function for nitrate assimilation and may have a role in anaerobic metabolism

## Reactions
Nitrite + Acceptor + Water <=> Nitrate + Reduced acceptor
Nitrate + cytochrome c nitrite reductase <=> Nitrite + cytochrome c nitrite reductase + Water
Nitrate + 2 Hydrogen ion + "a menaquinol" => Nitrite + Water + "a menaquinone"
Nitrite + acceptor => Nitrate + reduced acceptor
Menaquinones + Hydrogen ion => Menaquinols
Nitrate + Ubiquinols => Nitrite + Water + Ubiquinones
Nitrate + Hydrogen ion + Menaquinols => Nitrite + Water + Menaquinones + Hydrogen ion

## Pathways
Microbial metabolism in diverse environments (pae01120); Nitrogen metabolism (pae00910)

## Metabolites
Ferricytochrome c; Ferrocytochrome c; Hydrogen ion; Menaquinol 8; Nitrate; Nitrite; Selenate; Selenite; Ubiquinol-8; Ubiquinone-8; Water

## Gene Ontology
Component: cell part; periplasmic space
Function: 4 iron, 4 sulfur cluster binding; binding; catalytic activity; cation binding; electron carrier activity; ion binding; iron-sulfur cluster binding; metal cluster binding; metal ion binding; molybdenum ion binding; nitrate reductase activity; oxidoreductase activity; oxidoreductase activity, acting on other nitrogenous compounds as donors; transition metal ion binding
Process: metabolic process; nitrate assimilation; nitrate metabolic process; nitrogen compound metabolic process; oxidation reduction